Tripeptidyl-peptidase 1 (gene TPP1, UniProt O89023, HMDBP14581); also called TPP-1, Lysosomal pepstatin-insensitive protease, Tripeptidyl aminopeptidase, Tripeptidyl-peptidase I, LPIC, TPP-I

Organism: Mus musculus
EC: 3.4.14.9
Specific function: Lysosomal serine protease with tripeptidyl-peptidase I activity (PubMed:28464005). May act as a non-specific lysosomal peptidase which generates tripeptides from the breakdown products produced by lysosomal proteinases (By similarity). Requires substrates with an unsubstituted N-terminus (By similarity).
Domains: Peptidase_S8 (PF00082), Pro-kuma_activ (PF09286)

Associated metabolites
Tripeptide

Pathways
Lysosome (map04142)

Gene Ontology
Biological process: lysosomal protein catabolic process; protein localization to chromosome, telomeric region; epithelial cell differentiation; bone resorption; proteolysis; peptide catabolic process; lysosome organization; nervous system development; neuromuscular process controlling balance; central nervous system development
Cellular component: mitochondrion; recycling endosome; melanosome; Golgi apparatus; membrane raft; lysosome
Molecular function: peptide binding; peptidase activity; endopeptidase activity; serine-type peptidase activity; serine-type endopeptidase activity; metal ion binding; lysophosphatidic acid binding; sulfatide binding; tripeptidyl-peptidase activity

References
PMID 15489334, PMID 16141072, PMID 21183079, PMID 16170054, PMID 9989590, PMID 10556422, PMID 19941651, PMID 28464005